Heme biosynthesis, archaea, siroheme => heme
KEGG module M00847
Class: Pathway modules > Metabolism of cofactors and vitamins > Cofactor and vitamin metabolism

[Reaction steps]
Step 1: Siroheme => 12,18-Didecarboxysiroheme. Siroheme <=> 12,18-Didecarboxysiroheme + 2 CO2 (R12000, EC 4.1.1.111); catalysed by siroheme decarboxylase (ahbAB, K22225).
Step 2: 12,18-Didecarboxysiroheme => Fe-coproporphyrin III. 12,18-Didecarboxysiroheme <=> Fe-coproporphyrin III (R12001); catalysed by Fe-coproporphyrin III synthase (ahbC, K22226).
Step 3: Fe-coproporphyrin III => Heme. Fe-coproporphyrin III + 2 S-Adenosyl-L-methionine <=> Heme + 2 CO2 + 2 5'-Deoxyadenosine + 2 L-Methionine (R12002, EC 1.3.98.6); catalysed by AdoMet-dependent heme synthase (ahbD, K22227). Alternatively: Fe-coproporphyrin III + 2 Hydrogen peroxide <=> Heme + 2 CO2 + 4 H2O (R11522, EC 1.3.98.5); catalysed by hydrogen peroxide-dependent heme synthase (chdC, hemQ, K25033).

[Required orthologs, block by block]
Step 1: siroheme decarboxylase (ahbAB, K22225)
Step 2: Fe-coproporphyrin III synthase (ahbC, K22226)
Step 3: AdoMet-dependent heme synthase (ahbD, K22227) or hydrogen peroxide-dependent heme synthase (chdC, hemQ, K25033)

[Logical definition]
K22225 K22226 (K22227,K25033)

[Organisms with the complete set]
* 306 genomes: Bacteria 189, Archaea 116, Other 1
* Including Desulfovibrio desulfuricans ATCC 27774, Desulfovibrio fairfieldensis, Desulfovibrio piger, Desulfovibrio sp. G11, Candidatus Desulfovibrio trichonymphae, Desulfovibrio ferrophilus

[Pathways]
* Porphyrin metabolism (map00860)
* Metabolic pathways (map01100)
* Biosynthesis of secondary metabolites (map01110)
* Biosynthesis of cofactors (map01240)

[References]
* Kuhner M et al. The alternative route to heme in the methanogenic archaeon Methanosarcina barkeri. Archaea 2014:327637 (2014) doi:10.1155/2014/327637
* Palmer DJ et al. The structure, function and properties of sirohaem decarboxylase--an enzyme with structural homology to a transcription factor family that is part of the alternative haem biosynthesis pathway. Mol Microbiol 93:247-61 (2014) doi:10.1111/mmi.12656
